Reactions recorded in HMDB (Homo sapiens)

5-{6-hydroxy-4-[(E)-2-{3-[6-hydroxy-3-(3-hydroxyphenyl)-2-(4-hydroxyphenyl)-2,3-dihydro-1-benzofuran-4-yl]-2-phenyl-1-benzofuran-5-yl}ethenyl]-2-(4-hydroxyphenyl)-2,3-dihydro-1-benzofuran-3-yl}benzene-1,3-diol = 6-{4-[3-(3,5-dihydroxyphenyl)-6-hydroxy-4-[(E)-2-{3-[6-hydroxy-3-(3-hydroxyphenyl)-2-(4-hydroxyphenyl)-2,3-dihydro-1-benzofuran-4-yl]-2-phenyl-1-benzofuran-5-yl}ethenyl]-2,3-dihydro-1-benzofuran-2-yl]phenoxy}-3,4,5-trihydroxyoxane-2-carboxylic acid
5-{6-hydroxy-4-[(E)-2-{3-[6-hydroxy-3-(3-hydroxyphenyl)-2-(4-hydroxyphenyl)-2,3-dihydro-1-benzofuran-4-yl]-2-phenyl-1-benzofuran-5-yl}ethenyl]-2-(4-hydroxyphenyl)-2,3-dihydro-1-benzofuran-3-yl}benzene-1,3-diol = [3-(4-{5-[(E)-2-[3-(3,5-dihydroxyphenyl)-6-hydroxy-2-(4-hydroxyphenyl)-2,3-dihydro-1-benzofuran-4-yl]ethenyl]-2-phenyl-1-benzofuran-3-yl}-6-hydroxy-2-(4-hydroxyphenyl)-2,3-dihydro-1-benzofuran-3-yl)phenyl]oxidanesulfonic acid
5-{6-hydroxy-4-[(E)-2-{3-[6-hydroxy-3-(3-hydroxyphenyl)-2-phenyl-2,3-dihydro-1-benzofuran-4-yl]-2-(4-hydroxyphenyl)-1-benzofuran-5-yl}ethenyl]-2-(4-hydroxyphenyl)-2,3-dihydro-1-benzofuran-3-yl}benzene-1,3-diol = 6-{[3-(3,5-dihydroxyphenyl)-4-[(E)-2-{3-[6-hydroxy-3-(3-hydroxyphenyl)-2-phenyl-2,3-dihydro-1-benzofuran-4-yl]-2-(4-hydroxyphenyl)-1-benzofuran-5-yl}ethenyl]-2-(4-hydroxyphenyl)-2,3-dihydro-1-benzofuran-6-yl]oxy}-3,4,5-trihydroxyoxane-2-carboxylic acid
5-{6-hydroxy-4-[(E)-2-{3-[6-hydroxy-3-(3-hydroxyphenyl)-2-phenyl-2,3-dihydro-1-benzofuran-4-yl]-2-(4-hydroxyphenyl)-1-benzofuran-5-yl}ethenyl]-2-(4-hydroxyphenyl)-2,3-dihydro-1-benzofuran-3-yl}benzene-1,3-diol = 6-(4-{5-[(E)-2-[3-(3,5-dihydroxyphenyl)-6-hydroxy-2-(4-hydroxyphenyl)-2,3-dihydro-1-benzofuran-4-yl]ethenyl]-3-[6-hydroxy-3-(3-hydroxyphenyl)-2-phenyl-2,3-dihydro-1-benzofuran-4-yl]-1-benzofuran-2-yl}phenoxy)-3,4,5-trihydroxyoxane-2-carboxylic acid
5-{6-hydroxy-4-[(E)-2-{3-[6-hydroxy-3-(3-hydroxyphenyl)-2-phenyl-2,3-dihydro-1-benzofuran-4-yl]-2-(4-hydroxyphenyl)-1-benzofuran-5-yl}ethenyl]-2-(4-hydroxyphenyl)-2,3-dihydro-1-benzofuran-3-yl}benzene-1,3-diol = 6-[3-(4-{5-[(E)-2-[3-(3,5-dihydroxyphenyl)-6-hydroxy-2-(4-hydroxyphenyl)-2,3-dihydro-1-benzofuran-4-yl]ethenyl]-2-(4-hydroxyphenyl)-1-benzofuran-3-yl}-6-hydroxy-2-phenyl-2,3-dihydro-1-benzofuran-3-yl)phenoxy]-3,4,5-trihydroxyoxane-2-carboxylic acid
5-{6-hydroxy-4-[(E)-2-{3-[6-hydroxy-3-(3-hydroxyphenyl)-2-phenyl-2,3-dihydro-1-benzofuran-4-yl]-2-(4-hydroxyphenyl)-1-benzofuran-5-yl}ethenyl]-2-(4-hydroxyphenyl)-2,3-dihydro-1-benzofuran-3-yl}benzene-1,3-diol = 6-[(4-{5-[(E)-2-[3-(3,5-dihydroxyphenyl)-6-hydroxy-2-(4-hydroxyphenyl)-2,3-dihydro-1-benzofuran-4-yl]ethenyl]-2-(4-hydroxyphenyl)-1-benzofuran-3-yl}-3-(3-hydroxyphenyl)-2-phenyl-2,3-dihydro-1-benzofuran-6-yl)oxy]-3,4,5-trihydroxyoxane-2-carboxylic acid
5-{6-hydroxy-4-[(E)-2-{3-[6-hydroxy-3-(3-hydroxyphenyl)-2-phenyl-2,3-dihydro-1-benzofuran-4-yl]-2-(4-hydroxyphenyl)-1-benzofuran-5-yl}ethenyl]-2-(4-hydroxyphenyl)-2,3-dihydro-1-benzofuran-3-yl}benzene-1,3-diol = 3,4,5-trihydroxy-6-(3-hydroxy-5-{6-hydroxy-4-[(E)-2-{3-[6-hydroxy-3-(3-hydroxyphenyl)-2-phenyl-2,3-dihydro-1-benzofuran-4-yl]-2-(4-hydroxyphenyl)-1-benzofuran-5-yl}ethenyl]-2-(4-hydroxyphenyl)-2,3-dihydro-1-benzofuran-3-yl}phenoxy)oxane-2-carboxylic acid
5-{6-hydroxy-4-[(E)-2-{3-[6-hydroxy-3-(3-hydroxyphenyl)-2-phenyl-2,3-dihydro-1-benzofuran-4-yl]-2-(4-hydroxyphenyl)-1-benzofuran-5-yl}ethenyl]-2-(4-hydroxyphenyl)-2,3-dihydro-1-benzofuran-3-yl}benzene-1,3-diol = 6-{4-[3-(3,5-dihydroxyphenyl)-6-hydroxy-4-[(E)-2-{3-[6-hydroxy-3-(3-hydroxyphenyl)-2-phenyl-2,3-dihydro-1-benzofuran-4-yl]-2-(4-hydroxyphenyl)-1-benzofuran-5-yl}ethenyl]-2,3-dihydro-1-benzofuran-2-yl]phenoxy}-3,4,5-trihydroxyoxane-2-carboxylic acid
5-{6-hydroxy-4-[(E)-2-{3-[6-hydroxy-3-(3-hydroxyphenyl)-2-phenyl-2,3-dihydro-1-benzofuran-4-yl]-2-(4-hydroxyphenyl)-1-benzofuran-5-yl}ethenyl]-2-(4-hydroxyphenyl)-2,3-dihydro-1-benzofuran-3-yl}benzene-1,3-diol = [3-(4-{5-[(E)-2-[3-(3,5-dihydroxyphenyl)-6-hydroxy-2-(4-hydroxyphenyl)-2,3-dihydro-1-benzofuran-4-yl]ethenyl]-2-(4-hydroxyphenyl)-1-benzofuran-3-yl}-6-hydroxy-2-phenyl-2,3-dihydro-1-benzofuran-3-yl)phenyl]oxidanesulfonic acid
5-{6-hydroxy-4-[(E)-2-{3-[6-hydroxy-3-(3-hydroxyphenyl)-2-(4-hydroxyphenyl)-2,3-dihydro-1-benzofuran-4-yl]-2-(4-hydroxyphenyl)-1-benzofuran-5-yl}ethenyl]-2-phenyl-2,3-dihydro-1-benzofuran-3-yl}benzene-1,3-diol = 6-{[3-(3,5-dihydroxyphenyl)-4-[(E)-2-{3-[6-hydroxy-3-(3-hydroxyphenyl)-2-(4-hydroxyphenyl)-2,3-dihydro-1-benzofuran-4-yl]-2-(4-hydroxyphenyl)-1-benzofuran-5-yl}ethenyl]-2-phenyl-2,3-dihydro-1-benzofuran-6-yl]oxy}-3,4,5-trihydroxyoxane-2-carboxylic acid
5-{6-hydroxy-4-[(E)-2-{3-[6-hydroxy-3-(3-hydroxyphenyl)-2-(4-hydroxyphenyl)-2,3-dihydro-1-benzofuran-4-yl]-2-(4-hydroxyphenyl)-1-benzofuran-5-yl}ethenyl]-2-phenyl-2,3-dihydro-1-benzofuran-3-yl}benzene-1,3-diol = 6-(4-{5-[(E)-2-[3-(3,5-dihydroxyphenyl)-6-hydroxy-2-phenyl-2,3-dihydro-1-benzofuran-4-yl]ethenyl]-3-[6-hydroxy-3-(3-hydroxyphenyl)-2-(4-hydroxyphenyl)-2,3-dihydro-1-benzofuran-4-yl]-1-benzofuran-2-yl}phenoxy)-3,4,5-trihydroxyoxane-2-carboxylic acid
5-{6-hydroxy-4-[(E)-2-{3-[6-hydroxy-3-(3-hydroxyphenyl)-2-(4-hydroxyphenyl)-2,3-dihydro-1-benzofuran-4-yl]-2-(4-hydroxyphenyl)-1-benzofuran-5-yl}ethenyl]-2-phenyl-2,3-dihydro-1-benzofuran-3-yl}benzene-1,3-diol = 6-[3-(4-{5-[(E)-2-[3-(3,5-dihydroxyphenyl)-6-hydroxy-2-phenyl-2,3-dihydro-1-benzofuran-4-yl]ethenyl]-2-(4-hydroxyphenyl)-1-benzofuran-3-yl}-6-hydroxy-2-(4-hydroxyphenyl)-2,3-dihydro-1-benzofuran-3-yl)phenoxy]-3,4,5-trihydroxyoxane-2-carboxylic acid
5-{6-hydroxy-4-[(E)-2-{3-[6-hydroxy-3-(3-hydroxyphenyl)-2-(4-hydroxyphenyl)-2,3-dihydro-1-benzofuran-4-yl]-2-(4-hydroxyphenyl)-1-benzofuran-5-yl}ethenyl]-2-phenyl-2,3-dihydro-1-benzofuran-3-yl}benzene-1,3-diol = 6-[4-(4-{5-[(E)-2-[3-(3,5-dihydroxyphenyl)-6-hydroxy-2-phenyl-2,3-dihydro-1-benzofuran-4-yl]ethenyl]-2-(4-hydroxyphenyl)-1-benzofuran-3-yl}-6-hydroxy-3-(3-hydroxyphenyl)-2,3-dihydro-1-benzofuran-2-yl)phenoxy]-3,4,5-trihydroxyoxane-2-carboxylic acid
5-{6-hydroxy-4-[(E)-2-{3-[6-hydroxy-3-(3-hydroxyphenyl)-2-(4-hydroxyphenyl)-2,3-dihydro-1-benzofuran-4-yl]-2-(4-hydroxyphenyl)-1-benzofuran-5-yl}ethenyl]-2-phenyl-2,3-dihydro-1-benzofuran-3-yl}benzene-1,3-diol = 6-[(4-{5-[(E)-2-[3-(3,5-dihydroxyphenyl)-6-hydroxy-2-phenyl-2,3-dihydro-1-benzofuran-4-yl]ethenyl]-2-(4-hydroxyphenyl)-1-benzofuran-3-yl}-3-(3-hydroxyphenyl)-2-(4-hydroxyphenyl)-2,3-dihydro-1-benzofuran-6-yl)oxy]-3,4,5-trihydroxyoxane-2-carboxylic acid
5-{6-hydroxy-4-[(E)-2-{3-[6-hydroxy-3-(3-hydroxyphenyl)-2-(4-hydroxyphenyl)-2,3-dihydro-1-benzofuran-4-yl]-2-(4-hydroxyphenyl)-1-benzofuran-5-yl}ethenyl]-2-phenyl-2,3-dihydro-1-benzofuran-3-yl}benzene-1,3-diol = 3,4,5-trihydroxy-6-(3-hydroxy-5-{6-hydroxy-4-[(E)-2-{3-[6-hydroxy-3-(3-hydroxyphenyl)-2-(4-hydroxyphenyl)-2,3-dihydro-1-benzofuran-4-yl]-2-(4-hydroxyphenyl)-1-benzofuran-5-yl}ethenyl]-2-phenyl-2,3-dihydro-1-benzofuran-3-yl}phenoxy)oxane-2-carboxylic acid
5-{6-hydroxy-4-[(E)-2-{3-[6-hydroxy-3-(3-hydroxyphenyl)-2-(4-hydroxyphenyl)-2,3-dihydro-1-benzofuran-4-yl]-2-(4-hydroxyphenyl)-1-benzofuran-5-yl}ethenyl]-2-phenyl-2,3-dihydro-1-benzofuran-3-yl}benzene-1,3-diol = [3-(4-{5-[(E)-2-[3-(3,5-dihydroxyphenyl)-6-hydroxy-2-phenyl-2,3-dihydro-1-benzofuran-4-yl]ethenyl]-2-(4-hydroxyphenyl)-1-benzofuran-3-yl}-6-hydroxy-2-(4-hydroxyphenyl)-2,3-dihydro-1-benzofuran-3-yl)phenyl]oxidanesulfonic acid
5-(6-hydroxy-4-{5-[(E)-2-[6-hydroxy-3-(3-hydroxyphenyl)-2-(4-hydroxyphenyl)-2,3-dihydro-1-benzofuran-4-yl]ethenyl]-2-phenyl-1-benzofuran-3-yl}-2-(4-hydroxyphenyl)-2,3-dihydro-1-benzofuran-3-yl)benzene-1,3-diol = 6-({4-[(E)-2-{3-[3-(3,5-dihydroxyphenyl)-6-hydroxy-2-(4-hydroxyphenyl)-2,3-dihydro-1-benzofuran-4-yl]-2-phenyl-1-benzofuran-5-yl}ethenyl]-3-(3-hydroxyphenyl)-2-(4-hydroxyphenyl)-2,3-dihydro-1-benzofuran-6-yl}oxy)-3,4,5-trihydroxyoxane-2-carboxylic acid
5-(6-hydroxy-4-{5-[(E)-2-[6-hydroxy-3-(3-hydroxyphenyl)-2-(4-hydroxyphenyl)-2,3-dihydro-1-benzofuran-4-yl]ethenyl]-2-phenyl-1-benzofuran-3-yl}-2-(4-hydroxyphenyl)-2,3-dihydro-1-benzofuran-3-yl)benzene-1,3-diol = 3,4,5-trihydroxy-6-[3-hydroxy-5-(6-hydroxy-4-{5-[(E)-2-[6-hydroxy-3-(3-hydroxyphenyl)-2-(4-hydroxyphenyl)-2,3-dihydro-1-benzofuran-4-yl]ethenyl]-2-phenyl-1-benzofuran-3-yl}-2-(4-hydroxyphenyl)-2,3-dihydro-1-benzofuran-3-yl)phenoxy]oxane-2-carboxylic acid
5-(6-hydroxy-4-{5-[(E)-2-[6-hydroxy-3-(3-hydroxyphenyl)-2-(4-hydroxyphenyl)-2,3-dihydro-1-benzofuran-4-yl]ethenyl]-2-phenyl-1-benzofuran-3-yl}-2-(4-hydroxyphenyl)-2,3-dihydro-1-benzofuran-3-yl)benzene-1,3-diol = 6-{4-[3-(3,5-dihydroxyphenyl)-6-hydroxy-4-{5-[(E)-2-[6-hydroxy-3-(3-hydroxyphenyl)-2-(4-hydroxyphenyl)-2,3-dihydro-1-benzofuran-4-yl]ethenyl]-2-phenyl-1-benzofuran-3-yl}-2,3-dihydro-1-benzofuran-2-yl]phenoxy}-3,4,5-trihydroxyoxane-2-carboxylic acid
5-(6-hydroxy-4-{5-[(E)-2-[6-hydroxy-3-(3-hydroxyphenyl)-2-(4-hydroxyphenyl)-2,3-dihydro-1-benzofuran-4-yl]ethenyl]-2-phenyl-1-benzofuran-3-yl}-2-(4-hydroxyphenyl)-2,3-dihydro-1-benzofuran-3-yl)benzene-1,3-diol = 6-{[3-(3,5-dihydroxyphenyl)-4-(5-{2-[6-hydroxy-3-(3-hydroxyphenyl)-2-(4-hydroxyphenyl)-2,3-dihydro-1-benzofuran-4-yl]ethenyl}-2-phenyl-1-benzofuran-3-yl)-2-(4-hydroxyphenyl)-2,3-dihydro-1-benzofuran-6-yl]oxy}-3,4,5-trihydroxyoxane-2-carboxylic acid
5-(6-hydroxy-4-{5-[(E)-2-[6-hydroxy-3-(3-hydroxyphenyl)-2-(4-hydroxyphenyl)-2,3-dihydro-1-benzofuran-4-yl]ethenyl]-2-phenyl-1-benzofuran-3-yl}-2-(4-hydroxyphenyl)-2,3-dihydro-1-benzofuran-3-yl)benzene-1,3-diol = 6-(3-{4-[(E)-2-{3-[3-(3,5-dihydroxyphenyl)-6-hydroxy-2-(4-hydroxyphenyl)-2,3-dihydro-1-benzofuran-4-yl]-2-phenyl-1-benzofuran-5-yl}ethenyl]-6-hydroxy-2-(4-hydroxyphenyl)-2,3-dihydro-1-benzofuran-3-yl}phenoxy)-3,4,5-trihydroxyoxane-2-carboxylic acid
5-(6-hydroxy-4-{5-[(E)-2-[6-hydroxy-3-(3-hydroxyphenyl)-2-(4-hydroxyphenyl)-2,3-dihydro-1-benzofuran-4-yl]ethenyl]-2-phenyl-1-benzofuran-3-yl}-2-(4-hydroxyphenyl)-2,3-dihydro-1-benzofuran-3-yl)benzene-1,3-diol = 6-(4-{4-[(E)-2-{3-[3-(3,5-dihydroxyphenyl)-6-hydroxy-2-(4-hydroxyphenyl)-2,3-dihydro-1-benzofuran-4-yl]-2-phenyl-1-benzofuran-5-yl}ethenyl]-6-hydroxy-3-(3-hydroxyphenyl)-2,3-dihydro-1-benzofuran-2-yl}phenoxy)-3,4,5-trihydroxyoxane-2-carboxylic acid
5-(6-hydroxy-4-{5-[(E)-2-[6-hydroxy-3-(3-hydroxyphenyl)-2-(4-hydroxyphenyl)-2,3-dihydro-1-benzofuran-4-yl]ethenyl]-2-phenyl-1-benzofuran-3-yl}-2-(4-hydroxyphenyl)-2,3-dihydro-1-benzofuran-3-yl)benzene-1,3-diol = (3-{4-[(E)-2-{3-[3-(3,5-dihydroxyphenyl)-6-hydroxy-2-(4-hydroxyphenyl)-2,3-dihydro-1-benzofuran-4-yl]-2-phenyl-1-benzofuran-5-yl}ethenyl]-6-hydroxy-2-(4-hydroxyphenyl)-2,3-dihydro-1-benzofuran-3-yl}phenyl)oxidanesulfonic acid
5-(6-hydroxy-4-{5-[(E)-2-[6-hydroxy-3-(3-hydroxyphenyl)-2-(4-hydroxyphenyl)-2,3-dihydro-1-benzofuran-4-yl]ethenyl]-2-(4-hydroxyphenyl)-1-benzofuran-3-yl}-2-phenyl-2,3-dihydro-1-benzofuran-3-yl)benzene-1,3-diol = 6-({4-[(E)-2-{3-[3-(3,5-dihydroxyphenyl)-6-hydroxy-2-phenyl-2,3-dihydro-1-benzofuran-4-yl]-2-(4-hydroxyphenyl)-1-benzofuran-5-yl}ethenyl]-3-(3-hydroxyphenyl)-2-(4-hydroxyphenyl)-2,3-dihydro-1-benzofuran-6-yl}oxy)-3,4,5-trihydroxyoxane-2-carboxylic acid
5-(6-hydroxy-4-{5-[(E)-2-[6-hydroxy-3-(3-hydroxyphenyl)-2-(4-hydroxyphenyl)-2,3-dihydro-1-benzofuran-4-yl]ethenyl]-2-(4-hydroxyphenyl)-1-benzofuran-3-yl}-2-phenyl-2,3-dihydro-1-benzofuran-3-yl)benzene-1,3-diol = 6-(4-{3-[3-(3,5-dihydroxyphenyl)-6-hydroxy-2-phenyl-2,3-dihydro-1-benzofuran-4-yl]-5-[(E)-2-[6-hydroxy-3-(3-hydroxyphenyl)-2-(4-hydroxyphenyl)-2,3-dihydro-1-benzofuran-4-yl]ethenyl]-1-benzofuran-2-yl}phenoxy)-3,4,5-trihydroxyoxane-2-carboxylic acid
5-(6-hydroxy-4-{5-[(E)-2-[6-hydroxy-3-(3-hydroxyphenyl)-2-(4-hydroxyphenyl)-2,3-dihydro-1-benzofuran-4-yl]ethenyl]-2-(4-hydroxyphenyl)-1-benzofuran-3-yl}-2-phenyl-2,3-dihydro-1-benzofuran-3-yl)benzene-1,3-diol = 3,4,5-trihydroxy-6-[3-hydroxy-5-(6-hydroxy-4-{5-[(E)-2-[6-hydroxy-3-(3-hydroxyphenyl)-2-(4-hydroxyphenyl)-2,3-dihydro-1-benzofuran-4-yl]ethenyl]-2-(4-hydroxyphenyl)-1-benzofuran-3-yl}-2-phenyl-2,3-dihydro-1-benzofuran-3-yl)phenoxy]oxane-2-carboxylic acid
5-(6-hydroxy-4-{5-[(E)-2-[6-hydroxy-3-(3-hydroxyphenyl)-2-(4-hydroxyphenyl)-2,3-dihydro-1-benzofuran-4-yl]ethenyl]-2-(4-hydroxyphenyl)-1-benzofuran-3-yl}-2-phenyl-2,3-dihydro-1-benzofuran-3-yl)benzene-1,3-diol = 6-{[3-(3,5-dihydroxyphenyl)-4-{5-[(E)-2-[6-hydroxy-3-(3-hydroxyphenyl)-2-(4-hydroxyphenyl)-2,3-dihydro-1-benzofuran-4-yl]ethenyl]-2-(4-hydroxyphenyl)-1-benzofuran-3-yl}-2-phenyl-2,3-dihydro-1-benzofuran-6-yl]oxy}-3,4,5-trihydroxyoxane-2-carboxylic acid
5-(6-hydroxy-4-{5-[(E)-2-[6-hydroxy-3-(3-hydroxyphenyl)-2-(4-hydroxyphenyl)-2,3-dihydro-1-benzofuran-4-yl]ethenyl]-2-(4-hydroxyphenyl)-1-benzofuran-3-yl}-2-phenyl-2,3-dihydro-1-benzofuran-3-yl)benzene-1,3-diol = 6-(3-{4-[(E)-2-{3-[3-(3,5-dihydroxyphenyl)-6-hydroxy-2-phenyl-2,3-dihydro-1-benzofuran-4-yl]-2-(4-hydroxyphenyl)-1-benzofuran-5-yl}ethenyl]-6-hydroxy-2-(4-hydroxyphenyl)-2,3-dihydro-1-benzofuran-3-yl}phenoxy)-3,4,5-trihydroxyoxane-2-carboxylic acid
5-(6-hydroxy-4-{5-[(E)-2-[6-hydroxy-3-(3-hydroxyphenyl)-2-(4-hydroxyphenyl)-2,3-dihydro-1-benzofuran-4-yl]ethenyl]-2-(4-hydroxyphenyl)-1-benzofuran-3-yl}-2-phenyl-2,3-dihydro-1-benzofuran-3-yl)benzene-1,3-diol = 6-(4-{4-[(E)-2-{3-[3-(3,5-dihydroxyphenyl)-6-hydroxy-2-phenyl-2,3-dihydro-1-benzofuran-4-yl]-2-(4-hydroxyphenyl)-1-benzofuran-5-yl}ethenyl]-6-hydroxy-3-(3-hydroxyphenyl)-2,3-dihydro-1-benzofuran-2-yl}phenoxy)-3,4,5-trihydroxyoxane-2-carboxylic acid
5-(6-hydroxy-4-{5-[(E)-2-[6-hydroxy-3-(3-hydroxyphenyl)-2-(4-hydroxyphenyl)-2,3-dihydro-1-benzofuran-4-yl]ethenyl]-2-(4-hydroxyphenyl)-1-benzofuran-3-yl}-2-phenyl-2,3-dihydro-1-benzofuran-3-yl)benzene-1,3-diol = (3-{4-[(E)-2-{3-[3-(3,5-dihydroxyphenyl)-6-hydroxy-2-phenyl-2,3-dihydro-1-benzofuran-4-yl]-2-(4-hydroxyphenyl)-1-benzofuran-5-yl}ethenyl]-6-hydroxy-2-(4-hydroxyphenyl)-2,3-dihydro-1-benzofuran-3-yl}phenyl)oxidanesulfonic acid
5-(6-hydroxy-4-{5-[(E)-2-[6-hydroxy-3-(3-hydroxyphenyl)-2-phenyl-2,3-dihydro-1-benzofuran-4-yl]ethenyl]-2-(4-hydroxyphenyl)-1-benzofuran-3-yl}-2-(4-hydroxyphenyl)-2,3-dihydro-1-benzofuran-3-yl)benzene-1,3-diol = 6-({4-[(E)-2-{3-[3-(3,5-dihydroxyphenyl)-6-hydroxy-2-(4-hydroxyphenyl)-2,3-dihydro-1-benzofuran-4-yl]-2-(4-hydroxyphenyl)-1-benzofuran-5-yl}ethenyl]-3-(3-hydroxyphenyl)-2-phenyl-2,3-dihydro-1-benzofuran-6-yl}oxy)-3,4,5-trihydroxyoxane-2-carboxylic acid
5-(6-hydroxy-4-{5-[(E)-2-[6-hydroxy-3-(3-hydroxyphenyl)-2-phenyl-2,3-dihydro-1-benzofuran-4-yl]ethenyl]-2-(4-hydroxyphenyl)-1-benzofuran-3-yl}-2-(4-hydroxyphenyl)-2,3-dihydro-1-benzofuran-3-yl)benzene-1,3-diol = 6-(4-{3-[3-(3,5-dihydroxyphenyl)-6-hydroxy-2-(4-hydroxyphenyl)-2,3-dihydro-1-benzofuran-4-yl]-5-[(E)-2-[6-hydroxy-3-(3-hydroxyphenyl)-2-phenyl-2,3-dihydro-1-benzofuran-4-yl]ethenyl]-1-benzofuran-2-yl}phenoxy)-3,4,5-trihydroxyoxane-2-carboxylic acid
5-(6-hydroxy-4-{5-[(E)-2-[6-hydroxy-3-(3-hydroxyphenyl)-2-phenyl-2,3-dihydro-1-benzofuran-4-yl]ethenyl]-2-(4-hydroxyphenyl)-1-benzofuran-3-yl}-2-(4-hydroxyphenyl)-2,3-dihydro-1-benzofuran-3-yl)benzene-1,3-diol = 3,4,5-trihydroxy-6-[3-hydroxy-5-(6-hydroxy-4-{5-[(E)-2-[6-hydroxy-3-(3-hydroxyphenyl)-2-phenyl-2,3-dihydro-1-benzofuran-4-yl]ethenyl]-2-(4-hydroxyphenyl)-1-benzofuran-3-yl}-2-(4-hydroxyphenyl)-2,3-dihydro-1-benzofuran-3-yl)phenoxy]oxane-2-carboxylic acid
5-(6-hydroxy-4-{5-[(E)-2-[6-hydroxy-3-(3-hydroxyphenyl)-2-phenyl-2,3-dihydro-1-benzofuran-4-yl]ethenyl]-2-(4-hydroxyphenyl)-1-benzofuran-3-yl}-2-(4-hydroxyphenyl)-2,3-dihydro-1-benzofuran-3-yl)benzene-1,3-diol = 6-{4-[3-(3,5-dihydroxyphenyl)-6-hydroxy-4-{5-[(E)-2-[6-hydroxy-3-(3-hydroxyphenyl)-2-phenyl-2,3-dihydro-1-benzofuran-4-yl]ethenyl]-2-(4-hydroxyphenyl)-1-benzofuran-3-yl}-2,3-dihydro-1-benzofuran-2-yl]phenoxy}-3,4,5-trihydroxyoxane-2-carboxylic acid
5-(6-hydroxy-4-{5-[(E)-2-[6-hydroxy-3-(3-hydroxyphenyl)-2-phenyl-2,3-dihydro-1-benzofuran-4-yl]ethenyl]-2-(4-hydroxyphenyl)-1-benzofuran-3-yl}-2-(4-hydroxyphenyl)-2,3-dihydro-1-benzofuran-3-yl)benzene-1,3-diol = 6-{[3-(3,5-dihydroxyphenyl)-4-{5-[(E)-2-[6-hydroxy-3-(3-hydroxyphenyl)-2-phenyl-2,3-dihydro-1-benzofuran-4-yl]ethenyl]-2-(4-hydroxyphenyl)-1-benzofuran-3-yl}-2-(4-hydroxyphenyl)-2,3-dihydro-1-benzofuran-6-yl]oxy}-3,4,5-trihydroxyoxane-2-carboxylic acid
5-(6-hydroxy-4-{5-[(E)-2-[6-hydroxy-3-(3-hydroxyphenyl)-2-phenyl-2,3-dihydro-1-benzofuran-4-yl]ethenyl]-2-(4-hydroxyphenyl)-1-benzofuran-3-yl}-2-(4-hydroxyphenyl)-2,3-dihydro-1-benzofuran-3-yl)benzene-1,3-diol = 6-(3-{4-[(E)-2-{3-[3-(3,5-dihydroxyphenyl)-6-hydroxy-2-(4-hydroxyphenyl)-2,3-dihydro-1-benzofuran-4-yl]-2-(4-hydroxyphenyl)-1-benzofuran-5-yl}ethenyl]-6-hydroxy-2-phenyl-2,3-dihydro-1-benzofuran-3-yl}phenoxy)-3,4,5-trihydroxyoxane-2-carboxylic acid
5-(6-hydroxy-4-{5-[(E)-2-[6-hydroxy-3-(3-hydroxyphenyl)-2-phenyl-2,3-dihydro-1-benzofuran-4-yl]ethenyl]-2-(4-hydroxyphenyl)-1-benzofuran-3-yl}-2-(4-hydroxyphenyl)-2,3-dihydro-1-benzofuran-3-yl)benzene-1,3-diol = (3-{4-[(E)-2-{3-[3-(3,5-dihydroxyphenyl)-6-hydroxy-2-(4-hydroxyphenyl)-2,3-dihydro-1-benzofuran-4-yl]-2-(4-hydroxyphenyl)-1-benzofuran-5-yl}ethenyl]-6-hydroxy-2-phenyl-2,3-dihydro-1-benzofuran-3-yl}phenyl)oxidanesulfonic acid
5-{4-[(E)-2-{3-[3-(3,5-dihydroxyphenyl)-6-hydroxy-2-phenyl-2,3-dihydro-1-benzofuran-4-yl]-2-phenyl-1-benzofuran-5-yl}ethenyl]-6-hydroxy-2-(4-hydroxyphenyl)-2,3-dihydro-1-benzofuran-3-yl}benzene-1,3-diol = 6-{[3-(3,5-dihydroxyphenyl)-4-[(E)-2-{3-[3-(3,5-dihydroxyphenyl)-6-hydroxy-2-phenyl-2,3-dihydro-1-benzofuran-4-yl]-2-phenyl-1-benzofuran-5-yl}ethenyl]-2-(4-hydroxyphenyl)-2,3-dihydro-1-benzofuran-6-yl]oxy}-3,4,5-trihydroxyoxane-2-carboxylic acid
5-{4-[(E)-2-{3-[3-(3,5-dihydroxyphenyl)-6-hydroxy-2-phenyl-2,3-dihydro-1-benzofuran-4-yl]-2-phenyl-1-benzofuran-5-yl}ethenyl]-6-hydroxy-2-(4-hydroxyphenyl)-2,3-dihydro-1-benzofuran-3-yl}benzene-1,3-diol = 6-[3-(4-{5-[(E)-2-[3-(3,5-dihydroxyphenyl)-6-hydroxy-2-(4-hydroxyphenyl)-2,3-dihydro-1-benzofuran-4-yl]ethenyl]-2-phenyl-1-benzofuran-3-yl}-6-hydroxy-2-phenyl-2,3-dihydro-1-benzofuran-3-yl)-5-hydroxyphenoxy]-3,4,5-trihydroxyoxane-2-carboxylic acid
5-{4-[(E)-2-{3-[3-(3,5-dihydroxyphenyl)-6-hydroxy-2-phenyl-2,3-dihydro-1-benzofuran-4-yl]-2-phenyl-1-benzofuran-5-yl}ethenyl]-6-hydroxy-2-(4-hydroxyphenyl)-2,3-dihydro-1-benzofuran-3-yl}benzene-1,3-diol = 6-{[3-(3,5-dihydroxyphenyl)-4-(5-{2-[3-(3,5-dihydroxyphenyl)-6-hydroxy-2-(4-hydroxyphenyl)-2,3-dihydro-1-benzofuran-4-yl]ethenyl}-2-phenyl-1-benzofuran-3-yl)-2-phenyl-2,3-dihydro-1-benzofuran-6-yl]oxy}-3,4,5-trihydroxyoxane-2-carboxylic acid
5-{4-[(E)-2-{3-[3-(3,5-dihydroxyphenyl)-6-hydroxy-2-phenyl-2,3-dihydro-1-benzofuran-4-yl]-2-phenyl-1-benzofuran-5-yl}ethenyl]-6-hydroxy-2-(4-hydroxyphenyl)-2,3-dihydro-1-benzofuran-3-yl}benzene-1,3-diol = 6-(3-{4-[(E)-2-{3-[3-(3,5-dihydroxyphenyl)-6-hydroxy-2-phenyl-2,3-dihydro-1-benzofuran-4-yl]-2-phenyl-1-benzofuran-5-yl}ethenyl]-6-hydroxy-2-(4-hydroxyphenyl)-2,3-dihydro-1-benzofuran-3-yl}-5-hydroxyphenoxy)-3,4,5-trihydroxyoxane-2-carboxylic acid
5-{4-[(E)-2-{3-[3-(3,5-dihydroxyphenyl)-6-hydroxy-2-phenyl-2,3-dihydro-1-benzofuran-4-yl]-2-phenyl-1-benzofuran-5-yl}ethenyl]-6-hydroxy-2-(4-hydroxyphenyl)-2,3-dihydro-1-benzofuran-3-yl}benzene-1,3-diol = 6-{4-[3-(3,5-dihydroxyphenyl)-4-[(E)-2-{3-[3-(3,5-dihydroxyphenyl)-6-hydroxy-2-phenyl-2,3-dihydro-1-benzofuran-4-yl]-2-phenyl-1-benzofuran-5-yl}ethenyl]-6-hydroxy-2,3-dihydro-1-benzofuran-2-yl]phenoxy}-3,4,5-trihydroxyoxane-2-carboxylic acid
5-{4-[(E)-2-{3-[3-(3,5-dihydroxyphenyl)-6-hydroxy-2-phenyl-2,3-dihydro-1-benzofuran-4-yl]-2-phenyl-1-benzofuran-5-yl}ethenyl]-6-hydroxy-2-(4-hydroxyphenyl)-2,3-dihydro-1-benzofuran-3-yl}benzene-1,3-diol = {4-[3-(3,5-dihydroxyphenyl)-4-[(E)-2-{3-[3-(3,5-dihydroxyphenyl)-6-hydroxy-2-phenyl-2,3-dihydro-1-benzofuran-4-yl]-2-phenyl-1-benzofuran-5-yl}ethenyl]-6-hydroxy-2,3-dihydro-1-benzofuran-2-yl]phenyl}oxidanesulfonic acid
5-{4-[(E)-2-{3-[3-(3,5-dihydroxyphenyl)-6-hydroxy-2-(4-hydroxyphenyl)-2,3-dihydro-1-benzofuran-4-yl]-2-phenyl-1-benzofuran-5-yl}ethenyl]-6-hydroxy-2-phenyl-2,3-dihydro-1-benzofuran-3-yl}benzene-1,3-diol = 6-{[3-(3,5-dihydroxyphenyl)-4-[(E)-2-{3-[3-(3,5-dihydroxyphenyl)-6-hydroxy-2-(4-hydroxyphenyl)-2,3-dihydro-1-benzofuran-4-yl]-2-phenyl-1-benzofuran-5-yl}ethenyl]-2-phenyl-2,3-dihydro-1-benzofuran-6-yl]oxy}-3,4,5-trihydroxyoxane-2-carboxylic acid
5-{4-[(E)-2-{3-[3-(3,5-dihydroxyphenyl)-6-hydroxy-2-(4-hydroxyphenyl)-2,3-dihydro-1-benzofuran-4-yl]-2-phenyl-1-benzofuran-5-yl}ethenyl]-6-hydroxy-2-phenyl-2,3-dihydro-1-benzofuran-3-yl}benzene-1,3-diol = 6-[3-(4-{5-[(E)-2-[3-(3,5-dihydroxyphenyl)-6-hydroxy-2-phenyl-2,3-dihydro-1-benzofuran-4-yl]ethenyl]-2-phenyl-1-benzofuran-3-yl}-6-hydroxy-2-(4-hydroxyphenyl)-2,3-dihydro-1-benzofuran-3-yl)-5-hydroxyphenoxy]-3,4,5-trihydroxyoxane-2-carboxylic acid
5-{4-[(E)-2-{3-[3-(3,5-dihydroxyphenyl)-6-hydroxy-2-(4-hydroxyphenyl)-2,3-dihydro-1-benzofuran-4-yl]-2-phenyl-1-benzofuran-5-yl}ethenyl]-6-hydroxy-2-phenyl-2,3-dihydro-1-benzofuran-3-yl}benzene-1,3-diol = 6-{4-[3-(3,5-dihydroxyphenyl)-4-{5-[(E)-2-[3-(3,5-dihydroxyphenyl)-6-hydroxy-2-phenyl-2,3-dihydro-1-benzofuran-4-yl]ethenyl]-2-phenyl-1-benzofuran-3-yl}-6-hydroxy-2,3-dihydro-1-benzofuran-2-yl]phenoxy}-3,4,5-trihydroxyoxane-2-carboxylic acid
5-{4-[(E)-2-{3-[3-(3,5-dihydroxyphenyl)-6-hydroxy-2-(4-hydroxyphenyl)-2,3-dihydro-1-benzofuran-4-yl]-2-phenyl-1-benzofuran-5-yl}ethenyl]-6-hydroxy-2-phenyl-2,3-dihydro-1-benzofuran-3-yl}benzene-1,3-diol = 6-{[3-(3,5-dihydroxyphenyl)-4-(5-{2-[3-(3,5-dihydroxyphenyl)-6-hydroxy-2-phenyl-2,3-dihydro-1-benzofuran-4-yl]ethenyl}-2-phenyl-1-benzofuran-3-yl)-2-(4-hydroxyphenyl)-2,3-dihydro-1-benzofuran-6-yl]oxy}-3,4,5-trihydroxyoxane-2-carboxylic acid
5-{4-[(E)-2-{3-[3-(3,5-dihydroxyphenyl)-6-hydroxy-2-(4-hydroxyphenyl)-2,3-dihydro-1-benzofuran-4-yl]-2-phenyl-1-benzofuran-5-yl}ethenyl]-6-hydroxy-2-phenyl-2,3-dihydro-1-benzofuran-3-yl}benzene-1,3-diol = 6-(3-{4-[(E)-2-{3-[3-(3,5-dihydroxyphenyl)-6-hydroxy-2-(4-hydroxyphenyl)-2,3-dihydro-1-benzofuran-4-yl]-2-phenyl-1-benzofuran-5-yl}ethenyl]-6-hydroxy-2-phenyl-2,3-dihydro-1-benzofuran-3-yl}-5-hydroxyphenoxy)-3,4,5-trihydroxyoxane-2-carboxylic acid
5-{4-[(E)-2-{3-[3-(3,5-dihydroxyphenyl)-6-hydroxy-2-(4-hydroxyphenyl)-2,3-dihydro-1-benzofuran-4-yl]-2-phenyl-1-benzofuran-5-yl}ethenyl]-6-hydroxy-2-phenyl-2,3-dihydro-1-benzofuran-3-yl}benzene-1,3-diol = {4-[3-(3,5-dihydroxyphenyl)-4-{5-[(E)-2-[3-(3,5-dihydroxyphenyl)-6-hydroxy-2-phenyl-2,3-dihydro-1-benzofuran-4-yl]ethenyl]-2-phenyl-1-benzofuran-3-yl}-6-hydroxy-2,3-dihydro-1-benzofuran-2-yl]phenyl}oxidanesulfonic acid
5-{4-[(E)-2-{3-[3-(3,5-dihydroxyphenyl)-6-hydroxy-2-phenyl-2,3-dihydro-1-benzofuran-4-yl]-2-(4-hydroxyphenyl)-1-benzofuran-5-yl}ethenyl]-6-hydroxy-2-phenyl-2,3-dihydro-1-benzofuran-3-yl}benzene-1,3-diol = 6-{[3-(3,5-dihydroxyphenyl)-4-[(E)-2-{3-[3-(3,5-dihydroxyphenyl)-6-hydroxy-2-phenyl-2,3-dihydro-1-benzofuran-4-yl]-2-(4-hydroxyphenyl)-1-benzofuran-5-yl}ethenyl]-2-phenyl-2,3-dihydro-1-benzofuran-6-yl]oxy}-3,4,5-trihydroxyoxane-2-carboxylic acid
5-{4-[(E)-2-{3-[3-(3,5-dihydroxyphenyl)-6-hydroxy-2-phenyl-2,3-dihydro-1-benzofuran-4-yl]-2-(4-hydroxyphenyl)-1-benzofuran-5-yl}ethenyl]-6-hydroxy-2-phenyl-2,3-dihydro-1-benzofuran-3-yl}benzene-1,3-diol = 6-(4-{3-[3-(3,5-dihydroxyphenyl)-6-hydroxy-2-phenyl-2,3-dihydro-1-benzofuran-4-yl]-5-[(E)-2-[3-(3,5-dihydroxyphenyl)-6-hydroxy-2-phenyl-2,3-dihydro-1-benzofuran-4-yl]ethenyl]-1-benzofuran-2-yl}phenoxy)-3,4,5-trihydroxyoxane-2-carboxylic acid
5-{4-[(E)-2-{3-[3-(3,5-dihydroxyphenyl)-6-hydroxy-2-phenyl-2,3-dihydro-1-benzofuran-4-yl]-2-(4-hydroxyphenyl)-1-benzofuran-5-yl}ethenyl]-6-hydroxy-2-phenyl-2,3-dihydro-1-benzofuran-3-yl}benzene-1,3-diol = 6-[3-(4-{5-[(E)-2-[3-(3,5-dihydroxyphenyl)-6-hydroxy-2-phenyl-2,3-dihydro-1-benzofuran-4-yl]ethenyl]-2-(4-hydroxyphenyl)-1-benzofuran-3-yl}-6-hydroxy-2-phenyl-2,3-dihydro-1-benzofuran-3-yl)-5-hydroxyphenoxy]-3,4,5-trihydroxyoxane-2-carboxylic acid
5-{4-[(E)-2-{3-[3-(3,5-dihydroxyphenyl)-6-hydroxy-2-phenyl-2,3-dihydro-1-benzofuran-4-yl]-2-(4-hydroxyphenyl)-1-benzofuran-5-yl}ethenyl]-6-hydroxy-2-phenyl-2,3-dihydro-1-benzofuran-3-yl}benzene-1,3-diol = 6-{[3-(3,5-dihydroxyphenyl)-4-{5-[(E)-2-[3-(3,5-dihydroxyphenyl)-6-hydroxy-2-phenyl-2,3-dihydro-1-benzofuran-4-yl]ethenyl]-2-(4-hydroxyphenyl)-1-benzofuran-3-yl}-2-phenyl-2,3-dihydro-1-benzofuran-6-yl]oxy}-3,4,5-trihydroxyoxane-2-carboxylic acid
5-{4-[(E)-2-{3-[3-(3,5-dihydroxyphenyl)-6-hydroxy-2-phenyl-2,3-dihydro-1-benzofuran-4-yl]-2-(4-hydroxyphenyl)-1-benzofuran-5-yl}ethenyl]-6-hydroxy-2-phenyl-2,3-dihydro-1-benzofuran-3-yl}benzene-1,3-diol = 6-(3-{4-[(E)-2-{3-[3-(3,5-dihydroxyphenyl)-6-hydroxy-2-phenyl-2,3-dihydro-1-benzofuran-4-yl]-2-(4-hydroxyphenyl)-1-benzofuran-5-yl}ethenyl]-6-hydroxy-2-phenyl-2,3-dihydro-1-benzofuran-3-yl}-5-hydroxyphenoxy)-3,4,5-trihydroxyoxane-2-carboxylic acid
5-{4-[(E)-2-{3-[3-(3,5-dihydroxyphenyl)-6-hydroxy-2-phenyl-2,3-dihydro-1-benzofuran-4-yl]-2-(4-hydroxyphenyl)-1-benzofuran-5-yl}ethenyl]-6-hydroxy-2-phenyl-2,3-dihydro-1-benzofuran-3-yl}benzene-1,3-diol = (4-{3-[3-(3,5-dihydroxyphenyl)-6-hydroxy-2-phenyl-2,3-dihydro-1-benzofuran-4-yl]-5-[(E)-2-[3-(3,5-dihydroxyphenyl)-6-hydroxy-2-phenyl-2,3-dihydro-1-benzofuran-4-yl]ethenyl]-1-benzofuran-2-yl}phenyl)oxidanesulfonic acid
4-{5-[(E)-2-[6-hydroxy-3-(3-hydroxyphenyl)-2-(4-hydroxyphenyl)-2,3-dihydro-1-benzofuran-4-yl]ethenyl]-2-phenyl-1-benzofuran-3-yl}-3-(3-hydroxyphenyl)-2-(4-hydroxyphenyl)-2,3-dihydro-1-benzofuran-6-ol = 3,4,5-trihydroxy-6-({4-[(E)-2-{3-[6-hydroxy-3-(3-hydroxyphenyl)-2-(4-hydroxyphenyl)-2,3-dihydro-1-benzofuran-4-yl]-2-phenyl-1-benzofuran-5-yl}ethenyl]-3-(3-hydroxyphenyl)-2-(4-hydroxyphenyl)-2,3-dihydro-1-benzofuran-6-yl}oxy)oxane-2-carboxylic acid
4-{5-[(E)-2-[6-hydroxy-3-(3-hydroxyphenyl)-2-(4-hydroxyphenyl)-2,3-dihydro-1-benzofuran-4-yl]ethenyl]-2-phenyl-1-benzofuran-3-yl}-3-(3-hydroxyphenyl)-2-(4-hydroxyphenyl)-2,3-dihydro-1-benzofuran-6-ol = 3,4,5-trihydroxy-6-[3-(6-hydroxy-4-{5-[(E)-2-[6-hydroxy-3-(3-hydroxyphenyl)-2-(4-hydroxyphenyl)-2,3-dihydro-1-benzofuran-4-yl]ethenyl]-2-phenyl-1-benzofuran-3-yl}-2-(4-hydroxyphenyl)-2,3-dihydro-1-benzofuran-3-yl)phenoxy]oxane-2-carboxylic acid
4-{5-[(E)-2-[6-hydroxy-3-(3-hydroxyphenyl)-2-(4-hydroxyphenyl)-2,3-dihydro-1-benzofuran-4-yl]ethenyl]-2-phenyl-1-benzofuran-3-yl}-3-(3-hydroxyphenyl)-2-(4-hydroxyphenyl)-2,3-dihydro-1-benzofuran-6-ol = 3,4,5-trihydroxy-6-[4-(6-hydroxy-4-{5-[(E)-2-[6-hydroxy-3-(3-hydroxyphenyl)-2-(4-hydroxyphenyl)-2,3-dihydro-1-benzofuran-4-yl]ethenyl]-2-phenyl-1-benzofuran-3-yl}-3-(3-hydroxyphenyl)-2,3-dihydro-1-benzofuran-2-yl)phenoxy]oxane-2-carboxylic acid
4-{5-[(E)-2-[6-hydroxy-3-(3-hydroxyphenyl)-2-(4-hydroxyphenyl)-2,3-dihydro-1-benzofuran-4-yl]ethenyl]-2-phenyl-1-benzofuran-3-yl}-3-(3-hydroxyphenyl)-2-(4-hydroxyphenyl)-2,3-dihydro-1-benzofuran-6-ol = 3,4,5-trihydroxy-6-{[4-(5-{2-[6-hydroxy-3-(3-hydroxyphenyl)-2-(4-hydroxyphenyl)-2,3-dihydro-1-benzofuran-4-yl]ethenyl}-2-phenyl-1-benzofuran-3-yl)-3-(3-hydroxyphenyl)-2-(4-hydroxyphenyl)-2,3-dihydro-1-benzofuran-6-yl]oxy}oxane-2-carboxylic acid
4-{5-[(E)-2-[6-hydroxy-3-(3-hydroxyphenyl)-2-(4-hydroxyphenyl)-2,3-dihydro-1-benzofuran-4-yl]ethenyl]-2-phenyl-1-benzofuran-3-yl}-3-(3-hydroxyphenyl)-2-(4-hydroxyphenyl)-2,3-dihydro-1-benzofuran-6-ol = 3,4,5-trihydroxy-6-(3-{6-hydroxy-4-[(E)-2-{3-[6-hydroxy-3-(3-hydroxyphenyl)-2-(4-hydroxyphenyl)-2,3-dihydro-1-benzofuran-4-yl]-2-phenyl-1-benzofuran-5-yl}ethenyl]-2-(4-hydroxyphenyl)-2,3-dihydro-1-benzofuran-3-yl}phenoxy)oxane-2-carboxylic acid